Curated chemical-gene interactions, Comparative Toxicogenomics Database
Organism: Mus musculus

The compound results in increased expression of mRNA:
- Hras (PMID 3433577)

Compound: FANFT (MeSH D005200)
